Yi Shen Juan Bi Pill Regulates the Bone Immune Microenvironment via the JAK2/STAT3 Signaling Pathway in Vitro
Yi Shen Juan Bi Pill Regulates the Bone Immune Microenvironment via the JAK2/STAT3 Signaling Pathway in Vitro . Ya Xia, et al. Front Pharmacol. 2021;12:746786. PMC8712765, F9

Mechanism of YSJB regulates the bone immune microenvironment. YSJB directly regulates the JAK2/STAT3 signaling pathway in OCs, thereby inhibiting OC differentiation and bone loss. Moreover, YSJB regulates the JAK2/STAT3 signaling pathway in Tregs and upregulates the expression of IL-10. YSJB enhances the immunosuppressive function of Tregs and indirectly inhibits OC differentiation and bone loss.

Possible Homo sapiens genes, matched automatically to the figure's text: JAK2, STAT3, IL10
